Category: Poly(A) polymerase
Organism: Homo sapiens
Source: UniProt family, family

Members (3):
- PAPOLA, PAPOLB, PAPOLG